EC 1.14.13.91: deoxysarpagine hydroxylase (BRENDA)
Reaction: 10-deoxysarpagine + NADPH + H+ + O2 = sarpagine + NADP+ + H2O
Class: Oxidoreductases > Acting on paired donors, with incorporation or reduction of molecular oxygen > With NADH or NADPH as one donor, and incorporation of one atom of oxygen into the other donor